Curated chemical-gene interactions, Comparative Toxicogenomics Database
Organism: Mammalia

Interactions in context:
- MGAM protein results in increased metabolism of the compound (PMID 22803678)
- nimbidiol inhibits the reaction [MGAM protein results in increased metabolism of the compound] (PMID 22803678)

Compound: maltotetraose (MeSH C009819)
